3-Hydroxypropanoate + CoA <=> 3-Hydroxypropionyl-CoA + H2O
KEGG reaction R03158

[Equation]
3-Hydroxypropanoate + CoA <=> 3-Hydroxypropionyl-CoA + H2O

[Compounds]
H2O (C00001, H2O)
CoA (C00010, C21H36N7O16P3S)
3-Hydroxypropanoate (C01013, C3H6O3)
3-Hydroxypropionyl-CoA (C05668, C24H40N7O18P3S)

[Substrate-product pairs]
CoA / 3-Hydroxypropionyl-CoA (RC00004)
3-Hydroxypropanoate / 3-Hydroxypropionyl-CoA (RC00014)

[Pathways]
beta-Alanine metabolism (map00410)
Propanoate metabolism (map00640)
Metabolic pathways (map01100)
Carbon metabolism (map01200)

[Modules]
Malonate semialdehyde pathway, propanoyl-CoA => acetyl-CoA (M00013)

[Enzymes]
3-hydroxyisobutyryl-CoA hydrolase (EC 3.1.2.4)

[Orthologs]
3-hydroxyisobutyryl-CoA hydrolase (HIBCH, K05605): human HIBCH; budding yeast EHD3; Arabidopsis AT1G06550, AT2G30650, AT2G30660, AT3G24360, AT3G60510, AT4G13360, AT4G31810, CHY1
